Candidate Homo sapiens genes, from OCR of the figure and alias matching: IK, DYRK3, PC, BFSP2, KLK3, PLAG1, PROS1, NPEPPS, PSAT1, FAAH, CACNA1A, CPEB1, CLDN4, CPE

Caption: The basic overview of the photosynthesis-antenna protein pathway in PEYP-1-1 vs. PEYP-1-2 and PEYP-1-1 vs. PEYP-1-3. Note: The iodine exposure concentrations for the PEYP-1-1, PEYP-1-2, and PEYP-1-3 treatment groups were 2 ppm, 4 ppm, and 8 ppm, respectively
Paper: A Transcriptomic Study on the Toxic Effects of Iodide (I−) Wet Deposition on Pepper (Capsicum annuum) Leaves. Rui Yu, et al. Curr Issues Mol Biol. 2025 May;47(5). PMC12109773, F7
Pathway figure: Basic overview of the photosynthesis-antenna protein pathway in PEYP-1-1 vs
